RHEA:82039: 2'-N-hydroxynocardicin C + 2 reduced [2Fe-2S]-[ferredoxin] + O2 + 2 H(+) = 2'-N,N-dihydroxynocardicin C + 2 oxidized [2Fe-2S]-[ferredoxin] + H2O

Left side:
- 2'-N-hydroxynocardicin C [2'-N-hydroxynocardicin C(1−)]: CHEBI:231961; formula C23H25N4O9, charge -1; SMILES [NH3+][C@H](CCOc1ccc([C@@H](NO)C(=O)N[C@H]2CN([C@@H](C(=O)[O-])c3ccc(O)cc3)C2=O)cc1)C(=O)[O-]
- O2 [dioxygen]: CHEBI:15379; formula O2, charge 0; SMILES O=O
- 2 x reduced [2Fe-2S]-[ferredoxin]: GENERIC:10001; reactive part [2Fe-2S](1+) (CHEBI:33738)
- 2 x H(+) [hydron]: CHEBI:15378; formula H, charge 1; SMILES [H+]
Right side:
- 2'-N,N-dihydroxynocardicin C [2'-N,N-dihydroxynocardicin C(1−)]: CHEBI:231962; formula C23H25N4O10, charge -1; SMILES [NH3+][C@H](CCOc1ccc([C@H](C(=O)N[C@H]2CN([C@@H](C(=O)[O-])c3ccc(O)cc3)C2=O)N(O)O)cc1)C(=O)[O-]
- H2O [water]: CHEBI:15377; formula H2O, charge 0; SMILES O
- 2 x oxidized [2Fe-2S]-[ferredoxin]: GENERIC:10000; reactive part [2Fe-2S](2+) (CHEBI:33737)
Reaction SMILES (left to right): [NH3+][C@H](CCOC1=CC=C([C@@H](NO)C(=O)N[C@H]2CN([C@@H](C(=O)[O-])C3=CC=C(O)C=C3)C2=O)C=C1)C(=O)[O-].S1[Fe]S[Fe+]1.S1[Fe]S[Fe+]1.O=O.[H+].[H+]>>[NH3+][C@H](CCOC1=CC=C([C@H](C(=O)N[C@H]2CN([C@@H](C(=O)[O-])C3=CC=C(O)C=C3)C2=O)N(O)O)C=C1)C(=O)[O-].S1[Fe+]S[Fe+]1.S1[Fe+]S[Fe+]1.[H]O[H]
Status: approved, chemically balanced.
Cross-references: MetaCyc RXN-17841; KEGG R13424
Comment: RHEA:82039 part of RHEA:82031

Literature: PMID:15629944, PMID:12105888
